Pathway: 2-deoxy-D-ribose 1-phosphate degradation
Organism: Syntrophotalea carbinolica (strain DSM 2380 / NBRC 103641 / GraBd1) (Pelobacter carbinolicus)

Class: Carbohydrate degradation

Sub-pathway: D-glyceraldehyde 3-phosphate and acetaldehyde from 2-deoxy-alpha-D-ribose 1-phosphate
Step 1 of 2: Phosphopentomutase, gene deoB (Pcar_2320), UniProt Q3A248, EC 5.4.2.7
  2-deoxy-alpha-D-ribose 1-phosphate = 2-deoxy-D-ribose 5-phosphate [RHEA:27658]
  alpha-D-ribose 1-phosphate = D-ribose 5-phosphate [RHEA:18793]
  Cofactors: Mn(2+)
  Location: Cytoplasm
  Evidence for the pathway: by sequence model
Step 2 of 2: Deoxyribose-phosphate aldolase, gene deoC (Pcar_2321), UniProt Q3A247, EC 4.1.2.4
  2-deoxy-D-ribose 5-phosphate = D-glyceraldehyde 3-phosphate + acetaldehyde [RHEA:12821]
  Location: Cytoplasm
  Evidence for the pathway: by sequence model
